Pathway figure: Inflammatory pathway NFKB Modulates CAVD intracellularly and through cell-cell interactions
Paper: Inflammatory and Biomechanical Drivers of Endothelial-Interstitial Interactions in Calcific Aortic Valve Disease. Katherine Driscoll, et al. Circ Res. ;128(9):1344-1370. PMC8519486, F5
Automatic matches of the figure's words to Homo sapiens gene names (unchecked): NFKB1, RELA, RELB, REL, NFKB2, NOTCH1, NOTCH2, NOTCH3, NOTCH4, TNF, TLR1, TLR2, TLR3, TLR4, TLR5, TLR6, TLR7, TLR8, TLR9, TLR10, IRF6, ITK, SLC22A3, ITGAL, ITGB2, ICAM1

Caption: Bottom Right: NFκB activation in VIC through concerted efforts of inflammatory LPS/TLR signaling, LFA-1/ICAM-1 signaling, and Notch-1 signaling induces VIC osteoblastic differentiation and calcification. Left: Inflammation induces NFκB activation in VEC. NFκB+ VEC undergo EndMT, transforming into VIC (T-VIC). NFκB+ VEC have also been shown to exhibit evidence of osteoblastic differentiation. Knock-out of valve-specific NFκB in CAVD models prevents calcification and adverse valvular remodeling, consistent with the paradigm that NFκB activation in VEC promotes pathologic differentiation of VIC. Top right: Inflammatory cytokines TNFα and IL-6 activate NFκB signaling in VEC, which induces EndMT. It is unknown if Notch1 also plays a role in NFκB signaling in VEC. If so, Notch pathway could be a method through which VIC and VEC communicate in response to inflammation.
